Complex: CIAO1-CIAO2A-CIAO3 cytosolic iron-sulfur protein assembly complex
Organism: Homo sapiens
Complex Portal accession: CPX-2840
Also called: CIAO3–CIAO1–CIA2A complex
Assembly: Heterotrimer

Transfers [4Fe-4S] clusters assembled on the NUBP1-NUBP2 Fe-S cluster assembly scaffold complex (CPX-2823) on to cytosolic and/ or nuclear Fe/S proteins. CIAO3 receives the [4Fe-4S] cluster from the scaffold complex and then binds to the CIAO2A-CIAO1 heterodimer. May act to regulate ACO1 (P21399), a bifunctional iron sensor.

Gene Ontology: CIA complex (GO:0097361); iron-sulfur cluster assembly (GO:0016226); cytoplasm (GO:0005737)

Components:
1. tetra-mu3-sulfido-tetrairon (CHEBI:49883), 2 copies
2. CIAO1 (Probable cytosolic iron-sulfur protein assembly protein CIAO1, UniProt O76071), 1 copy
3. CIAO2A (Cytosolic iron-sulfur assembly component 2A, UniProt Q9H5X1), 1 copy
4. CIAO3 (Cytosolic iron-sulfur assembly component 3, UniProt Q9H6Q4), 1 copy

Evidence: physical interaction evidence used in manual assertion (ECO:0000353); intact:EBI-25506602
References: PMID 32222833